Pathway figure: Mechanisms underlying the interaction between gut microbiota and AD
Paper: Clinical application of fecal microbiota transplantation and its influencing factors. Beibei Wang, et al. Front Microbiol. 2026 Mar 27;17(NA). PMC13066204, F4

Caption: Mechanisms underlying the interaction between gut microbiota and AD. The SCFAs produced by gut microbiota can induce the production of interleukin-1β and other substances through the brain-gut axis, thereby causing nerve damage. AChE inhibitors can inhibit AChE and increase the level of ACH, thereby improving cognitive function. Memantine modulates glutamate-related pathways, exerting regulatory effects on the nervous system. The Lewy bodies may be related to certain neurodegenerative diseases. AD: Alzheimer’s disease; ACH, Acetylcholine; AChE, Acetylcholinesterase; NMDAR, N-methyl-D-aspartate receptor; SCFAs, Short-chain fatty acids; IL-6, Interleukin-6; IL-1β, Interleukin-1 beta
